Type: protein
Organism: Homo sapiens

Curated causal relations that act on it:
- metformin (chemical) down-regulates the activity of [this protein] by chemical inhibition.
  Evidence (PMID 24843020; Homo sapiens): In this study, we report that in human cancer cells, metformin inhibits mitochondrial complex I (NADH dehydrogenase) activity and cellular respiration

Regulated entity: NDUFS1
Identifier: P28331
Protein name: NADH-ubiquinone oxidoreductase 75 kDa subunit, mitochondrial